Type: protein
Organism: Homo sapiens

Curated causal relations that act on it:
1. NFIA (Nuclear factor 1 A-type) down-regulates the quantity of [this protein] by transcriptional regulation.
  Evidence (PMID 31838646; Mus musculus): By integrating transcriptomic profiling (RNA-seq) of Nfia- and Nfix-deficient GNPs with epigenomic profiling (ChIP-seq against NFIA, NFIB and NFIX, and DNase I hypersensitivity assays), we reveal that these transcription factors share a large set of potential transcriptional targets, suggestive of complementary roles for these NFI family members in promoting neural development
2. NFIB (Nuclear factor 1 B-type) down-regulates the quantity of [this protein] by transcriptional regulation.
  Evidence (PMID 31838646; Mus musculus): By integrating transcriptomic profiling (RNA-seq) of Nfia- and Nfix-deficient GNPs with epigenomic profiling (ChIP-seq against NFIA, NFIB and NFIX, and DNase I hypersensitivity assays), we reveal that these transcription factors share a large set of potential transcriptional targets, suggestive of complementary roles for these NFI family members in promoting neural development
3. NFIX (Nuclear factor 1 X-type) down-regulates the quantity of [this protein] by transcriptional regulation.
  Evidence (PMID 31838646; Mus musculus): By integrating transcriptomic profiling (RNA-seq) of Nfia- and Nfix-deficient GNPs with epigenomic profiling (ChIP-seq against NFIA, NFIB and NFIX, and DNase I hypersensitivity assays), we reveal that these transcription factors share a large set of potential transcriptional targets, suggestive of complementary roles for these NFI family members in promoting neural development

Regulated entity: ANOS1
Identifier: P23352
Protein name: Anosmin-1